MNXR136637: PPM-mycolate-synthase

Reaction: M_PPM_methoxy_mycolate__1_cyclopropanated_ring (MNXM12167) = M_Polyprenyl_mannose (MNXM3301) + Methoxy mycolate (1 cyclopropanated ring) (MNXM7521)
Not balanced or not checked.
Compounds:
- M_PPM_methoxy_mycolate__1_cyclopropanated_ring (MNXM12167; seedM:cpd16249)
- M_Polyprenyl_mannose (MNXM3301; seedM:cpd16246)
- Methoxy mycolate (1 cyclopropanated ring) (MNXM7521; biggM:mmmycolate)

The same reaction in each source database:
- ModelSEED rxn11361 (PPM-mycolate-synthase; PPMMS3; PPM_mycolate_synthase): methoxy mycolate (1 cyclopropanated ring) + M_Polyprenyl_mannose = H+ + M_PPM_methoxy_mycolate__1_cyclopropanated_ring
